A mathematical model (Homo sapiens)

Compartments: Cytoplasm (size 1) GO:0005737

Species
- APC: initial 9e-08; GO:0005680; UniProt Q8NHZ8 CDC26; UniProt Q9BS18 ANAPC13; UniProt Q9NYG5 ANAPC11; UniProt Q9UM13 ANAPC10; UniProt Q9UJX2 CDC23; UniProt Q9UJX3 ANAPC7; UniProt Q13042 CDC16
- APC:Cdc20: symbol APC_Cdc20; initial 0; UniProt Q12834 CDC20; UniProt Q8NHZ8 CDC26; UniProt Q9BS18 ANAPC13; UniProt Q9NYG5 ANAPC11; UniProt Q9UM13 ANAPC10; UniProt Q9UJX2 CDC23; UniProt Q9UJX3 ANAPC7; UniProt Q13042 CDC16
- Bub3:BubR1: symbol Bub3_BubR1; initial 1.27e-07; UniProt Q60566; UniProt O43684 BUB3
- Bub3:BubR1:Cdc20: symbol Bub3_BubR1_Cdc20; initial 0; UniProt Q12834 CDC20; UniProt Q60566; UniProt O43684 BUB3
- Cdc20: initial 2.2e-07; UniProt Q12834 CDC20
- Cdc20:C-Mad2: symbol Cdc20_CMad2; initial 0; UniProt Q13257 MAD2L1; UniProt Q12834 CDC20
- MCC: initial 0; UniProt Q12834 CDC20; UniProt Q13257 MAD2L1; UniProt Q60566; UniProt O43684 BUB3; GO:0033597
- MCC:APC: symbol MCC_APC; initial 0; UniProt Q12834 CDC20; UniProt Q13257 MAD2L1; UniProt Q60566; UniProt O43684 BUB3; UniProt Q8NHZ8 CDC26; UniProt Q9BS18 ANAPC13; UniProt Q9NYG5 ANAPC11; UniProt Q9UM13 ANAPC10
- Mad1:C-Mad2: symbol Mad1_CMad2; initial 5e-08; UniProt Q13257 MAD2L1; UniProt Q9Y6D9 MAD1L1; GO:0043234
- Mad1:C-Mad2:O-Mad2*: symbol Mad1_CMad2_OMad2; initial 0; GO:0043234; UniProt Q13257 MAD2L1; UniProt Q9Y6D9 MAD1L1
- O-Mad2: symbol OMad2; initial 1.3e-07; UniProt Q13257 MAD2L1. Open conformation of Mad2

Reactions
1. R1: Mad1:C-Mad2 + O-Mad2 <=> Mad1:C-Mad2:O-Mad2*
   rate = Cytoplasm * (u * k1f * Mad1_CMad2 * OMad2 - k1r * Mad1_CMad2_OMad2)
   GO:0032092, GO:0043241, GO:0006461
2. R2: Mad1:C-Mad2:O-Mad2* + Cdc20 => Mad1:C-Mad2 + Cdc20:C-Mad2
   rate = u * k2f * Mad1_CMad2_OMad2 * Cdc20 * Cytoplasm
   GO:0032092, GO:0006461
3. R3: Cdc20:C-Mad2 => Cdc20 + O-Mad2
   rate = k3f * Cdc20_CMad2 * Cytoplasm
   GO:0043241
4. R4: Cdc20:C-Mad2 + Bub3:BubR1 <=> MCC
   rate = Cytoplasm * (u * k4f * Cdc20_CMad2 * Bub3_BubR1 - k4r * MCC)
   Reactome REACT_36.2, GO:0043241, GO:0006461
5. R5: Bub3:BubR1 + Cdc20 <=> Bub3:BubR1:Cdc20
   rate = Cytoplasm * (u * k5f * Bub3_BubR1 * Cdc20 - k5r * Bub3_BubR1_Cdc20)
   GO:0043241, GO:0006461
6. R6: O-Mad2 + Cdc20 => Cdc20:C-Mad2
   rate = kf6 * OMad2 * Cdc20 * Cytoplasm
   GO:0006461
7. R7: MCC + APC => MCC:APC
   rate = u * k7f * MCC * APC * Cytoplasm
   GO:0043623, GO:0051436
8. R7b: MCC:APC => O-Mad2 + Bub3:BubR1 + APC:Cdc20
   rate = u_prime * k7bf * MCC_APC * Cytoplasm
   GO:0043624, GO:0007092
9. R8: APC + Cdc20 <=> APC:Cdc20
   rate = Cytoplasm * (k8f * APC * Cdc20 - k8r * APC_Cdc20)
   GO:0043623, GO:0007092

Parameters
const_val_0 = 0; const_val_1 = 1; k1f = 200000; k1r = 0.2; k2f = 1e+08; k3f = 0.01; k4f = 1e+07; k4r = 0.02; k5f = 10000; k5r = 0.2; k7bf = 0.08; k7f = 1e+08
k8f = 5e+06; k8r = 0.08; kf6 = 1000; u = 1; u_prime = 0

Events
- Microtubule attachment: when time > 2000, set u_prime = const_val_1, u = const_val_0

This is ibrahim2 (SBML model, repository ICB-DCM/solverstudy).

Organism: Homo sapiens